Curated chemical-gene interactions, Comparative Toxicogenomics Database (part 4 of 110)
Organism: Homo sapiens

- the compound inhibits the reaction [Fenofibrate inhibits the reaction [ALB protein modified form results in increased expression of SELE mRNA]] (PMID 20580385)
- the compound inhibits the reaction [Fenofibrate inhibits the reaction [ALB protein modified form results in increased expression of VCAM1 mRNA]] (PMID 20580385)
- [NOG protein co-treated with mercuric bromide co-treated with the compound co-treated with 4-(5-benzo(1,3)dioxol-5-yl-4-pyridin-2-yl-1H-imidazol-2-yl)benzamide] results in increased expression of ALCAM mRNA (PMID 27188386)
- [NOG protein co-treated with Panobinostat co-treated with the compound co-treated with 4-(5-benzo(1,3)dioxol-5-yl-4-pyridin-2-yl-1H-imidazol-2-yl)benzamide] results in increased expression of ALCAM mRNA (PMID 27188386)
- [NOG protein co-treated with Phenylmercuric Acetate co-treated with the compound co-treated with 4-(5-benzo(1,3)dioxol-5-yl-4-pyridin-2-yl-1H-imidazol-2-yl)benzamide] results in increased expression of ALCAM mRNA (PMID 27188386)
- [NOG protein co-treated with trichostatin A co-treated with the compound co-treated with 4-(5-benzo(1,3)dioxol-5-yl-4-pyridin-2-yl-1H-imidazol-2-yl)benzamide] results in increased expression of ALCAM mRNA (PMID 27188386)
- [NOG protein co-treated with Valproic Acid co-treated with the compound co-treated with 4-(5-benzo(1,3)dioxol-5-yl-4-pyridin-2-yl-1H-imidazol-2-yl)benzamide] results in increased expression of ALCAM mRNA (PMID 27188386)
- [NOG protein co-treated with Vorinostat co-treated with the compound co-treated with 4-(5-benzo(1,3)dioxol-5-yl-4-pyridin-2-yl-1H-imidazol-2-yl)benzamide] results in increased expression of ALCAM mRNA (PMID 27188386)
- [NOG protein co-treated with entinostat co-treated with the compound co-treated with 4-(5-benzo(1,3)dioxol-5-yl-4-pyridin-2-yl-1H-imidazol-2-yl)benzamide] results in decreased expression of ALDH1A2 mRNA (PMID 27188386)
- [NOG protein co-treated with Panobinostat co-treated with the compound co-treated with 4-(5-benzo(1,3)dioxol-5-yl-4-pyridin-2-yl-1H-imidazol-2-yl)benzamide] results in decreased expression of ALDH1A2 mRNA (PMID 27188386)
- [NOG protein co-treated with Phenylmercuric Acetate co-treated with the compound co-treated with 4-(5-benzo(1,3)dioxol-5-yl-4-pyridin-2-yl-1H-imidazol-2-yl)benzamide] results in decreased expression of ALDH1A2 mRNA (PMID 27188386)
- [NOG protein co-treated with Valproic Acid co-treated with the compound co-treated with 4-(5-benzo(1,3)dioxol-5-yl-4-pyridin-2-yl-1H-imidazol-2-yl)benzamide] results in decreased expression of ALDH1A2 mRNA (PMID 27188386)
- [NOG protein co-treated with entinostat co-treated with the compound co-treated with 4-(5-benzo(1,3)dioxol-5-yl-4-pyridin-2-yl-1H-imidazol-2-yl)benzamide] results in increased expression of ALDH1A3 mRNA (PMID 27188386)
- [NOG protein co-treated with mercuric bromide co-treated with the compound co-treated with 4-(5-benzo(1,3)dioxol-5-yl-4-pyridin-2-yl-1H-imidazol-2-yl)benzamide] results in increased expression of ALDH1A3 mRNA (PMID 27188386)
- [NOG protein co-treated with Panobinostat co-treated with the compound co-treated with 4-(5-benzo(1,3)dioxol-5-yl-4-pyridin-2-yl-1H-imidazol-2-yl)benzamide] results in increased expression of ALDH1A3 mRNA (PMID 27188386)
- [NOG protein co-treated with Phenylmercuric Acetate co-treated with the compound co-treated with 4-(5-benzo(1,3)dioxol-5-yl-4-pyridin-2-yl-1H-imidazol-2-yl)benzamide] results in increased expression of ALDH1A3 mRNA (PMID 27188386)
- [NOG protein co-treated with trichostatin A co-treated with the compound co-treated with 4-(5-benzo(1,3)dioxol-5-yl-4-pyridin-2-yl-1H-imidazol-2-yl)benzamide] results in increased expression of ALDH1A3 mRNA (PMID 27188386)
- [NOG protein co-treated with Vorinostat co-treated with the compound co-treated with 4-(5-benzo(1,3)dioxol-5-yl-4-pyridin-2-yl-1H-imidazol-2-yl)benzamide] results in increased expression of ALDH1A3 mRNA (PMID 27188386)
- [NOG protein co-treated with entinostat co-treated with the compound co-treated with 4-(5-benzo(1,3)dioxol-5-yl-4-pyridin-2-yl-1H-imidazol-2-yl)benzamide] results in increased expression of ALDH1B1 mRNA (PMID 27188386)
- [NOG protein co-treated with entinostat co-treated with the compound co-treated with 4-(5-benzo(1,3)dioxol-5-yl-4-pyridin-2-yl-1H-imidazol-2-yl)benzamide] results in increased expression of ALDH1L2 mRNA (PMID 27188386)
- [NOG protein co-treated with mercuric bromide co-treated with the compound co-treated with 4-(5-benzo(1,3)dioxol-5-yl-4-pyridin-2-yl-1H-imidazol-2-yl)benzamide] results in increased expression of ALDH1L2 mRNA (PMID 27188386)
- [NOG protein co-treated with Panobinostat co-treated with the compound co-treated with 4-(5-benzo(1,3)dioxol-5-yl-4-pyridin-2-yl-1H-imidazol-2-yl)benzamide] results in increased expression of ALDH1L2 mRNA (PMID 27188386)
- [NOG protein co-treated with Phenylmercuric Acetate co-treated with the compound co-treated with 4-(5-benzo(1,3)dioxol-5-yl-4-pyridin-2-yl-1H-imidazol-2-yl)benzamide] results in increased expression of ALDH1L2 mRNA (PMID 27188386)
- [NOG protein co-treated with Valproic Acid co-treated with the compound co-treated with 4-(5-benzo(1,3)dioxol-5-yl-4-pyridin-2-yl-1H-imidazol-2-yl)benzamide] results in increased expression of ALDH1L2 mRNA (PMID 27188386)
- [NOG protein co-treated with trichostatin A co-treated with the compound co-treated with 4-(5-benzo(1,3)dioxol-5-yl-4-pyridin-2-yl-1H-imidazol-2-yl)benzamide] results in decreased expression of ALDH2 mRNA (PMID 27188386)
- [NOG protein co-treated with Valproic Acid co-treated with the compound co-treated with 4-(5-benzo(1,3)dioxol-5-yl-4-pyridin-2-yl-1H-imidazol-2-yl)benzamide] results in decreased expression of ALDH2 mRNA (PMID 27188386)
- [NOG protein co-treated with Vorinostat co-treated with the compound co-treated with 4-(5-benzo(1,3)dioxol-5-yl-4-pyridin-2-yl-1H-imidazol-2-yl)benzamide] results in decreased expression of ALDH2 mRNA (PMID 27188386)
- [NOG protein co-treated with trichostatin A co-treated with the compound co-treated with 4-(5-benzo(1,3)dioxol-5-yl-4-pyridin-2-yl-1H-imidazol-2-yl)benzamide] results in decreased expression of ALDH3A2 mRNA (PMID 27188386)
- [NOG protein co-treated with mercuric bromide co-treated with the compound co-treated with 4-(5-benzo(1,3)dioxol-5-yl-4-pyridin-2-yl-1H-imidazol-2-yl)benzamide] results in increased expression of ALDH3B2 mRNA (PMID 27188386)
- [NOG protein co-treated with Valproic Acid co-treated with the compound co-treated with 4-(5-benzo(1,3)dioxol-5-yl-4-pyridin-2-yl-1H-imidazol-2-yl)benzamide] results in increased expression of ALDH3B2 mRNA (PMID 27188386)
- [NOG protein co-treated with Valproic Acid co-treated with the compound co-treated with 4-(5-benzo(1,3)dioxol-5-yl-4-pyridin-2-yl-1H-imidazol-2-yl)benzamide] results in decreased expression of ALDH5A1 mRNA (PMID 27188386)
- [NOG protein co-treated with Valproic Acid co-treated with the compound co-treated with 4-(5-benzo(1,3)dioxol-5-yl-4-pyridin-2-yl-1H-imidazol-2-yl)benzamide] results in increased expression of ALDH8A1 mRNA (PMID 27188386)
- [NOG protein co-treated with p-Chloromercuribenzoic Acid co-treated with the compound co-treated with 4-(5-benzo(1,3)dioxol-5-yl-4-pyridin-2-yl-1H-imidazol-2-yl)benzamide] results in decreased expression of ALDOC mRNA (PMID 27188386)
- [NOG protein co-treated with Phenylmercuric Acetate co-treated with the compound co-treated with 4-(5-benzo(1,3)dioxol-5-yl-4-pyridin-2-yl-1H-imidazol-2-yl)benzamide] results in decreased expression of ALDOC mRNA (PMID 27188386)
- [NOG protein co-treated with Phenylmercuric Acetate co-treated with the compound co-treated with 4-(5-benzo(1,3)dioxol-5-yl-4-pyridin-2-yl-1H-imidazol-2-yl)benzamide] results in decreased expression of ALG10B mRNA (PMID 27188386)
- [NOG protein co-treated with Valproic Acid co-treated with the compound co-treated with 4-(5-benzo(1,3)dioxol-5-yl-4-pyridin-2-yl-1H-imidazol-2-yl)benzamide] results in decreased expression of ALG10B mRNA (PMID 27188386)
- [NOG protein co-treated with Valproic Acid co-treated with the compound co-treated with 4-(5-benzo(1,3)dioxol-5-yl-4-pyridin-2-yl-1H-imidazol-2-yl)benzamide] results in decreased expression of ALG13 mRNA (PMID 27188386)
- [NOG protein co-treated with Valproic Acid co-treated with the compound co-treated with 4-(5-benzo(1,3)dioxol-5-yl-4-pyridin-2-yl-1H-imidazol-2-yl)benzamide] results in increased expression of ALG13 mRNA (PMID 27188386)
- [NOG protein co-treated with entinostat co-treated with the compound co-treated with 4-(5-benzo(1,3)dioxol-5-yl-4-pyridin-2-yl-1H-imidazol-2-yl)benzamide] results in increased expression of ALKAL2 mRNA (PMID 27188386)
- [NOG protein co-treated with mercuric bromide co-treated with the compound co-treated with 4-(5-benzo(1,3)dioxol-5-yl-4-pyridin-2-yl-1H-imidazol-2-yl)benzamide] results in increased expression of ALKAL2 mRNA (PMID 27188386)
- [NOG protein co-treated with Panobinostat co-treated with the compound co-treated with 4-(5-benzo(1,3)dioxol-5-yl-4-pyridin-2-yl-1H-imidazol-2-yl)benzamide] results in increased expression of ALKAL2 mRNA (PMID 27188386)
- [NOG protein co-treated with Phenylmercuric Acetate co-treated with the compound co-treated with 4-(5-benzo(1,3)dioxol-5-yl-4-pyridin-2-yl-1H-imidazol-2-yl)benzamide] results in increased expression of ALKAL2 mRNA (PMID 27188386)
- [NOG protein co-treated with trichostatin A co-treated with the compound co-treated with 4-(5-benzo(1,3)dioxol-5-yl-4-pyridin-2-yl-1H-imidazol-2-yl)benzamide] results in increased expression of ALKAL2 mRNA (PMID 27188386)
- [NOG protein co-treated with Valproic Acid co-treated with the compound co-treated with 4-(5-benzo(1,3)dioxol-5-yl-4-pyridin-2-yl-1H-imidazol-2-yl)benzamide] results in increased expression of ALKAL2 mRNA (PMID 27188386)
- [NOG protein co-treated with Valproic Acid co-treated with the compound co-treated with 4-(5-benzo(1,3)dioxol-5-yl-4-pyridin-2-yl-1H-imidazol-2-yl)benzamide] results in increased expression of ALKBH8 mRNA (PMID 27188386)
- [NOG protein co-treated with Phenylmercuric Acetate co-treated with the compound co-treated with 4-(5-benzo(1,3)dioxol-5-yl-4-pyridin-2-yl-1H-imidazol-2-yl)benzamide] results in decreased expression of ALMS1-IT1 mRNA (PMID 27188386)
- [NOG protein co-treated with Valproic Acid co-treated with the compound co-treated with 4-(5-benzo(1,3)dioxol-5-yl-4-pyridin-2-yl-1H-imidazol-2-yl)benzamide] results in decreased expression of ALMS1-IT1 mRNA (PMID 27188386)
- [NOG protein co-treated with Valproic Acid co-treated with the compound co-treated with 4-(5-benzo(1,3)dioxol-5-yl-4-pyridin-2-yl-1H-imidazol-2-yl)benzamide] results in increased expression of ALOX5 mRNA (PMID 27188386)
- [NOG protein co-treated with mercuric bromide co-treated with the compound co-treated with 4-(5-benzo(1,3)dioxol-5-yl-4-pyridin-2-yl-1H-imidazol-2-yl)benzamide] results in increased expression of ALPK2 mRNA (PMID 27188386)
- [NOG protein co-treated with Phenylmercuric Acetate co-treated with the compound co-treated with 4-(5-benzo(1,3)dioxol-5-yl-4-pyridin-2-yl-1H-imidazol-2-yl)benzamide] results in increased expression of ALPK2 mRNA (PMID 27188386)
- [NOG protein co-treated with Valproic Acid co-treated with the compound co-treated with 4-(5-benzo(1,3)dioxol-5-yl-4-pyridin-2-yl-1H-imidazol-2-yl)benzamide] results in increased expression of ALPK2 mRNA (PMID 27188386)
- [NOG protein co-treated with trichostatin A co-treated with the compound co-treated with 4-(5-benzo(1,3)dioxol-5-yl-4-pyridin-2-yl-1H-imidazol-2-yl)benzamide] results in decreased expression of ALPK3 mRNA (PMID 27188386)
- [NOG protein co-treated with Valproic Acid co-treated with the compound co-treated with 4-(5-benzo(1,3)dioxol-5-yl-4-pyridin-2-yl-1H-imidazol-2-yl)benzamide] results in decreased expression of ALPK3 mRNA (PMID 27188386)
- [NOG protein co-treated with Valproic Acid co-treated with the compound co-treated with 4-(5-benzo(1,3)dioxol-5-yl-4-pyridin-2-yl-1H-imidazol-2-yl)benzamide] results in increased expression of ALS2 mRNA (PMID 27188386)
- [NOG protein co-treated with Panobinostat co-treated with the compound co-treated with 4-(5-benzo(1,3)dioxol-5-yl-4-pyridin-2-yl-1H-imidazol-2-yl)benzamide] results in increased expression of ALX1 mRNA (PMID 27188386)
- [NOG protein co-treated with Phenylmercuric Acetate co-treated with the compound co-treated with 4-(5-benzo(1,3)dioxol-5-yl-4-pyridin-2-yl-1H-imidazol-2-yl)benzamide] results in increased expression of ALX1 mRNA (PMID 27188386)
- [NOG protein co-treated with trichostatin A co-treated with the compound co-treated with 4-(5-benzo(1,3)dioxol-5-yl-4-pyridin-2-yl-1H-imidazol-2-yl)benzamide] results in increased expression of ALX1 mRNA (PMID 27188386)
- [NOG protein co-treated with Valproic Acid co-treated with the compound co-treated with 4-(5-benzo(1,3)dioxol-5-yl-4-pyridin-2-yl-1H-imidazol-2-yl)benzamide] results in increased expression of ALX1 mRNA (PMID 27188386)
- [NOG protein co-treated with Vorinostat co-treated with the compound co-treated with 4-(5-benzo(1,3)dioxol-5-yl-4-pyridin-2-yl-1H-imidazol-2-yl)benzamide] results in increased expression of ALX1 mRNA (PMID 27188386)
- [NOG protein co-treated with Mercuric Chloride co-treated with the compound co-treated with 4-(5-benzo(1,3)dioxol-5-yl-4-pyridin-2-yl-1H-imidazol-2-yl)benzamide] results in decreased expression of AMACR mRNA (PMID 27188386)
- [NOG protein co-treated with entinostat co-treated with the compound co-treated with 4-(5-benzo(1,3)dioxol-5-yl-4-pyridin-2-yl-1H-imidazol-2-yl)benzamide] results in increased expression of AMBP mRNA (PMID 27188386)
- [NOG protein co-treated with mercuric bromide co-treated with the compound co-treated with 4-(5-benzo(1,3)dioxol-5-yl-4-pyridin-2-yl-1H-imidazol-2-yl)benzamide] results in increased expression of AMBP mRNA (PMID 27188386)
- [NOG protein co-treated with p-Chloromercuribenzoic Acid co-treated with the compound co-treated with 4-(5-benzo(1,3)dioxol-5-yl-4-pyridin-2-yl-1H-imidazol-2-yl)benzamide] results in increased expression of AMBP mRNA (PMID 27188386)
- [NOG protein co-treated with Phenylmercuric Acetate co-treated with the compound co-treated with 4-(5-benzo(1,3)dioxol-5-yl-4-pyridin-2-yl-1H-imidazol-2-yl)benzamide] results in increased expression of AMBP mRNA (PMID 27188386)
- [NOG protein co-treated with Valproic Acid co-treated with the compound co-treated with 4-(5-benzo(1,3)dioxol-5-yl-4-pyridin-2-yl-1H-imidazol-2-yl)benzamide] results in decreased expression of AMDHD1 mRNA (PMID 27188386)
- [NOG protein co-treated with mercuric bromide co-treated with the compound co-treated with 4-(5-benzo(1,3)dioxol-5-yl-4-pyridin-2-yl-1H-imidazol-2-yl)benzamide] results in increased expression of AMER2 mRNA (PMID 27188386)
- [NOG protein co-treated with Panobinostat co-treated with the compound co-treated with 4-(5-benzo(1,3)dioxol-5-yl-4-pyridin-2-yl-1H-imidazol-2-yl)benzamide] results in increased expression of AMER2 mRNA (PMID 27188386)
- [NOG protein co-treated with trichostatin A co-treated with the compound co-treated with 4-(5-benzo(1,3)dioxol-5-yl-4-pyridin-2-yl-1H-imidazol-2-yl)benzamide] results in increased expression of AMER2 mRNA (PMID 27188386)
- [NOG protein co-treated with Valproic Acid co-treated with the compound co-treated with 4-(5-benzo(1,3)dioxol-5-yl-4-pyridin-2-yl-1H-imidazol-2-yl)benzamide] results in increased expression of AMER2 mRNA (PMID 27188386)
- [NOG protein co-treated with Vorinostat co-treated with the compound co-treated with 4-(5-benzo(1,3)dioxol-5-yl-4-pyridin-2-yl-1H-imidazol-2-yl)benzamide] results in increased expression of AMER2 mRNA (PMID 27188386)
- [NOG protein co-treated with Valproic Acid co-treated with the compound co-treated with 4-(5-benzo(1,3)dioxol-5-yl-4-pyridin-2-yl-1H-imidazol-2-yl)benzamide] results in decreased expression of AMIGO1 mRNA (PMID 27188386)
- [NOG protein co-treated with mercuric bromide co-treated with the compound co-treated with 4-(5-benzo(1,3)dioxol-5-yl-4-pyridin-2-yl-1H-imidazol-2-yl)benzamide] results in increased expression of AMIGO2 mRNA (PMID 27188386)
- [NOG protein co-treated with Panobinostat co-treated with the compound co-treated with 4-(5-benzo(1,3)dioxol-5-yl-4-pyridin-2-yl-1H-imidazol-2-yl)benzamide] results in increased expression of AMIGO2 mRNA (PMID 27188386)
- [NOG protein co-treated with Phenylmercuric Acetate co-treated with the compound co-treated with 4-(5-benzo(1,3)dioxol-5-yl-4-pyridin-2-yl-1H-imidazol-2-yl)benzamide] results in increased expression of AMIGO2 mRNA (PMID 27188386)
- [NOG protein co-treated with trichostatin A co-treated with the compound co-treated with 4-(5-benzo(1,3)dioxol-5-yl-4-pyridin-2-yl-1H-imidazol-2-yl)benzamide] results in increased expression of AMIGO2 mRNA (PMID 27188386)
- [NOG protein co-treated with Valproic Acid co-treated with the compound co-treated with 4-(5-benzo(1,3)dioxol-5-yl-4-pyridin-2-yl-1H-imidazol-2-yl)benzamide] results in increased expression of AMIGO2 mRNA (PMID 27188386)
- [NOG protein co-treated with Phenylmercuric Acetate co-treated with the compound co-treated with 4-(5-benzo(1,3)dioxol-5-yl-4-pyridin-2-yl-1H-imidazol-2-yl)benzamide] results in increased expression of AMOT mRNA (PMID 27188386)
- [NOG protein co-treated with Valproic Acid co-treated with the compound co-treated with 4-(5-benzo(1,3)dioxol-5-yl-4-pyridin-2-yl-1H-imidazol-2-yl)benzamide] results in increased expression of AMOT mRNA (PMID 27188386)
- [NOG protein co-treated with Phenylmercuric Acetate co-treated with the compound co-treated with 4-(5-benzo(1,3)dioxol-5-yl-4-pyridin-2-yl-1H-imidazol-2-yl)benzamide] results in increased expression of AMOTL1 mRNA (PMID 27188386)
- [NOG protein co-treated with Phenylmercuric Acetate co-treated with the compound co-treated with 4-(5-benzo(1,3)dioxol-5-yl-4-pyridin-2-yl-1H-imidazol-2-yl)benzamide] results in increased expression of AMOTL2 mRNA (PMID 27188386)
- [NOG protein co-treated with Phenylmercuric Acetate co-treated with the compound co-treated with 4-(5-benzo(1,3)dioxol-5-yl-4-pyridin-2-yl-1H-imidazol-2-yl)benzamide] results in decreased expression of AMPH mRNA (PMID 27188386)
- [NOG protein co-treated with trichostatin A co-treated with the compound co-treated with 4-(5-benzo(1,3)dioxol-5-yl-4-pyridin-2-yl-1H-imidazol-2-yl)benzamide] results in decreased expression of AMPH mRNA (PMID 27188386)
- [NOG protein co-treated with Phenylmercuric Acetate co-treated with the compound co-treated with 4-(5-benzo(1,3)dioxol-5-yl-4-pyridin-2-yl-1H-imidazol-2-yl)benzamide] results in decreased expression of ANAPC1 mRNA (PMID 27188386)
- [NOG protein co-treated with Valproic Acid co-treated with the compound co-treated with 4-(5-benzo(1,3)dioxol-5-yl-4-pyridin-2-yl-1H-imidazol-2-yl)benzamide] results in decreased expression of ANAPC16 mRNA (PMID 27188386)
- [NOG protein co-treated with entinostat co-treated with the compound co-treated with 4-(5-benzo(1,3)dioxol-5-yl-4-pyridin-2-yl-1H-imidazol-2-yl)benzamide] results in increased expression of ANG mRNA (PMID 27188386)
- [NOG protein co-treated with Panobinostat co-treated with the compound co-treated with 4-(5-benzo(1,3)dioxol-5-yl-4-pyridin-2-yl-1H-imidazol-2-yl)benzamide] results in increased expression of ANG mRNA (PMID 27188386)
- [NOG protein co-treated with Valproic Acid co-treated with the compound co-treated with 4-(5-benzo(1,3)dioxol-5-yl-4-pyridin-2-yl-1H-imidazol-2-yl)benzamide] results in increased expression of ANG mRNA (PMID 27188386)
- [NOG protein co-treated with belinostat co-treated with the compound co-treated with 4-(5-benzo(1,3)dioxol-5-yl-4-pyridin-2-yl-1H-imidazol-2-yl)benzamide] results in increased expression of ANGPT1 mRNA (PMID 27188386)
- [NOG protein co-treated with Panobinostat co-treated with the compound co-treated with 4-(5-benzo(1,3)dioxol-5-yl-4-pyridin-2-yl-1H-imidazol-2-yl)benzamide] results in increased expression of ANGPT1 mRNA (PMID 27188386)
- [NOG protein co-treated with Phenylmercuric Acetate co-treated with the compound co-treated with 4-(5-benzo(1,3)dioxol-5-yl-4-pyridin-2-yl-1H-imidazol-2-yl)benzamide] results in increased expression of ANGPT1 mRNA (PMID 27188386)
- [NOG protein co-treated with trichostatin A co-treated with the compound co-treated with 4-(5-benzo(1,3)dioxol-5-yl-4-pyridin-2-yl-1H-imidazol-2-yl)benzamide] results in increased expression of ANGPT1 mRNA (PMID 27188386)
- [NOG protein co-treated with Valproic Acid co-treated with the compound co-treated with 4-(5-benzo(1,3)dioxol-5-yl-4-pyridin-2-yl-1H-imidazol-2-yl)benzamide] results in increased expression of ANGPT1 mRNA (PMID 27188386)
- [NOG protein co-treated with Vorinostat co-treated with the compound co-treated with 4-(5-benzo(1,3)dioxol-5-yl-4-pyridin-2-yl-1H-imidazol-2-yl)benzamide] results in increased expression of ANGPT1 mRNA (PMID 27188386)
- [NOG protein co-treated with Panobinostat co-treated with the compound co-treated with 4-(5-benzo(1,3)dioxol-5-yl-4-pyridin-2-yl-1H-imidazol-2-yl)benzamide] results in increased expression of ANGPT2 mRNA (PMID 27188386)
- [NOG protein co-treated with Phenylmercuric Acetate co-treated with the compound co-treated with 4-(5-benzo(1,3)dioxol-5-yl-4-pyridin-2-yl-1H-imidazol-2-yl)benzamide] results in increased expression of ANGPT2 mRNA (PMID 27188386)
- [NOG protein co-treated with trichostatin A co-treated with the compound co-treated with 4-(5-benzo(1,3)dioxol-5-yl-4-pyridin-2-yl-1H-imidazol-2-yl)benzamide] results in increased expression of ANGPT2 mRNA (PMID 27188386)
- [NOG protein co-treated with Vorinostat co-treated with the compound co-treated with 4-(5-benzo(1,3)dioxol-5-yl-4-pyridin-2-yl-1H-imidazol-2-yl)benzamide] results in increased expression of ANGPT2 mRNA (PMID 27188386)
- [NOG protein co-treated with mercuric bromide co-treated with the compound co-treated with 4-(5-benzo(1,3)dioxol-5-yl-4-pyridin-2-yl-1H-imidazol-2-yl)benzamide] results in increased expression of ANK1 mRNA (PMID 27188386)
- [NOG protein co-treated with p-Chloromercuribenzoic Acid co-treated with the compound co-treated with 4-(5-benzo(1,3)dioxol-5-yl-4-pyridin-2-yl-1H-imidazol-2-yl)benzamide] results in increased expression of ANK1 mRNA (PMID 27188386)
- [NOG protein co-treated with Phenylmercuric Acetate co-treated with the compound co-treated with 4-(5-benzo(1,3)dioxol-5-yl-4-pyridin-2-yl-1H-imidazol-2-yl)benzamide] results in increased expression of ANK1 mRNA (PMID 27188386)
- [NOG protein co-treated with entinostat co-treated with the compound co-treated with 4-(5-benzo(1,3)dioxol-5-yl-4-pyridin-2-yl-1H-imidazol-2-yl)benzamide] results in increased expression of ANK2 mRNA (PMID 27188386)
- [NOG protein co-treated with Valproic Acid co-treated with the compound co-treated with 4-(5-benzo(1,3)dioxol-5-yl-4-pyridin-2-yl-1H-imidazol-2-yl)benzamide] results in decreased expression of ANK2 mRNA (PMID 27188386)
- [NOG protein co-treated with Phenylmercuric Acetate co-treated with the compound co-treated with 4-(5-benzo(1,3)dioxol-5-yl-4-pyridin-2-yl-1H-imidazol-2-yl)benzamide] results in increased expression of ANK3 mRNA (PMID 27188386)
- [NOG protein co-treated with trichostatin A co-treated with the compound co-treated with 4-(5-benzo(1,3)dioxol-5-yl-4-pyridin-2-yl-1H-imidazol-2-yl)benzamide] results in increased expression of ANK3 mRNA (PMID 27188386)
- [NOG protein co-treated with Valproic Acid co-treated with the compound co-treated with 4-(5-benzo(1,3)dioxol-5-yl-4-pyridin-2-yl-1H-imidazol-2-yl)benzamide] results in increased expression of ANK3 mRNA (PMID 27188386)
- [NOG protein co-treated with Phenylmercuric Acetate co-treated with the compound co-treated with 4-(5-benzo(1,3)dioxol-5-yl-4-pyridin-2-yl-1H-imidazol-2-yl)benzamide] results in decreased expression of ANKDD1A mRNA (PMID 27188386)
- [NOG protein co-treated with entinostat co-treated with the compound co-treated with 4-(5-benzo(1,3)dioxol-5-yl-4-pyridin-2-yl-1H-imidazol-2-yl)benzamide] results in increased expression of ANKEF1 mRNA (PMID 27188386)
- [NOG protein co-treated with Valproic Acid co-treated with the compound co-treated with 4-(5-benzo(1,3)dioxol-5-yl-4-pyridin-2-yl-1H-imidazol-2-yl)benzamide] results in increased expression of ANKEF1 mRNA (PMID 27188386)
- [NOG protein co-treated with entinostat co-treated with the compound co-treated with 4-(5-benzo(1,3)dioxol-5-yl-4-pyridin-2-yl-1H-imidazol-2-yl)benzamide] results in increased expression of ANKH mRNA (PMID 27188386)
- [NOG protein co-treated with Panobinostat co-treated with the compound co-treated with 4-(5-benzo(1,3)dioxol-5-yl-4-pyridin-2-yl-1H-imidazol-2-yl)benzamide] results in increased expression of ANKH mRNA (PMID 27188386)
- [NOG protein co-treated with trichostatin A co-treated with the compound co-treated with 4-(5-benzo(1,3)dioxol-5-yl-4-pyridin-2-yl-1H-imidazol-2-yl)benzamide] results in increased expression of ANKH mRNA (PMID 27188386)
- [NOG protein co-treated with Valproic Acid co-treated with the compound co-treated with 4-(5-benzo(1,3)dioxol-5-yl-4-pyridin-2-yl-1H-imidazol-2-yl)benzamide] results in increased expression of ANKH mRNA (PMID 27188386)
- [NOG protein co-treated with Phenylmercuric Acetate co-treated with the compound co-treated with 4-(5-benzo(1,3)dioxol-5-yl-4-pyridin-2-yl-1H-imidazol-2-yl)benzamide] results in decreased expression of ANKHD1 mRNA (PMID 27188386)
- [NOG protein co-treated with entinostat co-treated with the compound co-treated with 4-(5-benzo(1,3)dioxol-5-yl-4-pyridin-2-yl-1H-imidazol-2-yl)benzamide] results in increased expression of ANKLE1 mRNA (PMID 27188386)
- [NOG protein co-treated with Phenylmercuric Acetate co-treated with the compound co-treated with 4-(5-benzo(1,3)dioxol-5-yl-4-pyridin-2-yl-1H-imidazol-2-yl)benzamide] results in decreased expression of ANKLE1 mRNA (PMID 27188386)
- [NOG protein co-treated with trichostatin A co-treated with the compound co-treated with 4-(5-benzo(1,3)dioxol-5-yl-4-pyridin-2-yl-1H-imidazol-2-yl)benzamide] results in decreased expression of ANKMY2 mRNA (PMID 27188386)
- [NOG protein co-treated with Valproic Acid co-treated with the compound co-treated with 4-(5-benzo(1,3)dioxol-5-yl-4-pyridin-2-yl-1H-imidazol-2-yl)benzamide] results in decreased expression of ANKRA2 mRNA (PMID 27188386)
- [NOG protein co-treated with mercuric bromide co-treated with the compound co-treated with 4-(5-benzo(1,3)dioxol-5-yl-4-pyridin-2-yl-1H-imidazol-2-yl)benzamide] results in increased expression of ANKRD1 mRNA (PMID 27188386)
- [NOG protein co-treated with Panobinostat co-treated with the compound co-treated with 4-(5-benzo(1,3)dioxol-5-yl-4-pyridin-2-yl-1H-imidazol-2-yl)benzamide] results in increased expression of ANKRD1 mRNA (PMID 27188386)
- [NOG protein co-treated with p-Chloromercuribenzoic Acid co-treated with the compound co-treated with 4-(5-benzo(1,3)dioxol-5-yl-4-pyridin-2-yl-1H-imidazol-2-yl)benzamide] results in increased expression of ANKRD1 mRNA (PMID 27188386)
- [NOG protein co-treated with Phenylmercuric Acetate co-treated with the compound co-treated with 4-(5-benzo(1,3)dioxol-5-yl-4-pyridin-2-yl-1H-imidazol-2-yl)benzamide] results in increased expression of ANKRD1 mRNA (PMID 27188386)
- [NOG protein co-treated with trichostatin A co-treated with the compound co-treated with 4-(5-benzo(1,3)dioxol-5-yl-4-pyridin-2-yl-1H-imidazol-2-yl)benzamide] results in increased expression of ANKRD1 mRNA (PMID 27188386)
- [NOG protein co-treated with Valproic Acid co-treated with the compound co-treated with 4-(5-benzo(1,3)dioxol-5-yl-4-pyridin-2-yl-1H-imidazol-2-yl)benzamide] results in increased expression of ANKRD1 mRNA (PMID 27188386)
- [NOG protein co-treated with methylmercuric chloride co-treated with the compound co-treated with 4-(5-benzo(1,3)dioxol-5-yl-4-pyridin-2-yl-1H-imidazol-2-yl)benzamide] results in increased expression of ANKRD11 mRNA (PMID 27188386)
- [NOG protein co-treated with trichostatin A co-treated with the compound co-treated with 4-(5-benzo(1,3)dioxol-5-yl-4-pyridin-2-yl-1H-imidazol-2-yl)benzamide] results in decreased expression of ANKRD12 mRNA (PMID 27188386)
- [NOG protein co-treated with p-Chloromercuribenzoic Acid co-treated with the compound co-treated with 4-(5-benzo(1,3)dioxol-5-yl-4-pyridin-2-yl-1H-imidazol-2-yl)benzamide] results in decreased expression of ANKRD18A mRNA (PMID 27188386)
- [NOG protein co-treated with Phenylmercuric Acetate co-treated with the compound co-treated with 4-(5-benzo(1,3)dioxol-5-yl-4-pyridin-2-yl-1H-imidazol-2-yl)benzamide] results in increased expression of ANKRD18A mRNA (PMID 27188386)
- [NOG protein co-treated with Valproic Acid co-treated with the compound co-treated with 4-(5-benzo(1,3)dioxol-5-yl-4-pyridin-2-yl-1H-imidazol-2-yl)benzamide] results in increased expression of ANKRD18A mRNA (PMID 27188386)
- [NOG protein co-treated with Panobinostat co-treated with the compound co-treated with 4-(5-benzo(1,3)dioxol-5-yl-4-pyridin-2-yl-1H-imidazol-2-yl)benzamide] results in increased expression of ANKRD22 mRNA (PMID 27188386)
- [NOG protein co-treated with Phenylmercuric Acetate co-treated with the compound co-treated with 4-(5-benzo(1,3)dioxol-5-yl-4-pyridin-2-yl-1H-imidazol-2-yl)benzamide] results in increased expression of ANKRD22 mRNA (PMID 27188386)
- [NOG protein co-treated with Valproic Acid co-treated with the compound co-treated with 4-(5-benzo(1,3)dioxol-5-yl-4-pyridin-2-yl-1H-imidazol-2-yl)benzamide] results in increased expression of ANKRD22 mRNA (PMID 27188386)
- [NOG protein co-treated with p-Chloromercuribenzoic Acid co-treated with the compound co-treated with 4-(5-benzo(1,3)dioxol-5-yl-4-pyridin-2-yl-1H-imidazol-2-yl)benzamide] results in decreased expression of ANKRD26 mRNA (PMID 27188386)
- [NOG protein co-treated with entinostat co-treated with the compound co-treated with 4-(5-benzo(1,3)dioxol-5-yl-4-pyridin-2-yl-1H-imidazol-2-yl)benzamide] results in decreased expression of ANKRD28 mRNA (PMID 27188386)

Compound: dorsomorphin (MeSH C516138)
